Pathway figure: Proposed genetic pathway for the regulation of mucilage production during seed coat secretory cell differentiation
Paper: MUCILAGE-MODIFIED4 Encodes a Putative Pectin Biosynthetic Enzyme Developmentally Regulated by APETALA2, TRANSPARENT TESTA GLABRA1, and GLABRA2 in the Arabidopsis Seed Coat. Tamara L. Western, et al. Plant Physiol. 2004 Jan;134(1):296-306. PMC316309, F8
Automatic matches of the figure's words to Homo sapiens gene names (unchecked): MYB, TFAP2A, LMO2

Caption: Proposed genetic pathway for the regulation of mucilage production during seed coat secretory cell differentiation. AP2 and a TTG1 complex with a bHLH protein (candidates include EGL3 and/or TT8) and a tissue-specific MYB transcription factor activate GL2 and TTG2. GL2 acts upstream of MUM4. In contrast, both TTG2 and MYB61 appear to affect aspects of mucilage production independent from MUM4. For details, see text.
